In the field of cardiac drug efficacy and safety assessment, information on drug concentration in heart tissue is desirable. Because measuring drug concentrations in human cardiac tissue is challenging in healthy volunteers, mathematical models are used to cope with such limitations. With a goal of predicting drug concentration in cardiac tissue, we have developed a whole-body PBPK model consisting of seventeen perfusion-limited compartments. The proposed PBPK heart model consisted of four compartments: the epicardium, midmyocardium, endocardium, and pericardial fluid, and accounted for cardiac metabolism using CYP450. The model was written in R. The plasma:tissues partition coefficients (Kp) were calculated in Simcyp Simulator. The model was fitted to the concentrations of amitriptyline in plasma and the heart. The estimated parameters were as follows: 0.80 for the absorption rate [h-1], 52.6 for Kprest, 0.01 for the blood flow through the pericardial fluid [L/h], and 0.78 for the P-parameter describing the diffusion between the pericardial fluid and epicardium [L/h]. The total cardiac clearance of amitriptyline was calculated as 0.316 L/h. Although the model needs further improvement, the results support its feasibility, and it is a first attempt to provide an active drug concentration in various locations within heart tissue using a PBPK approach.

Model is encoded by Ruby  and submitted to BioModels by Ahmad Zyoud.
Publication: A four-compartment PBPK heart model accounting for cardiac metabolism - model development and application. | Tylutki Z, Polak S | Scientific reports , 1/ 2017 , Volume 7 , pages: 39494 , PubMed ID: 28051093 | Unit of Pharmacoepidemiology and Pharmacoeconomics, Department of Social Pharmacy, Faculty of Pharmacy, Jagiellonian University Medical College, Medyczna 9 Str., 30-688 Cracow, Poland. | In the field of cardiac drug efficacy and safety assessment, information on drug concentration in heart tissue is desirable. Because measuring drug concentrations in human cardiac tissue is challenging in healthy volunteers, mathematical models are used to cope with such limitations. With a goal of predicting drug concentration in cardiac tissue, we have developed a whole-body PBPK model consisting of seventeen perfusion-limited compartments. The proposed PBPK heart model consisted of four compartments: the epicardium, midmyocardium, endocardium, and pericardial fluid, and accounted for cardiac metabolism using CYP450. The model was written in R. The plasma:tissues partition coefficients (Kp) were calculated in Simcyp Simulator. The model was fitted to the concentrations of amitriptyline in plasma and the heart. The estimated parameters were as follows: 0.80 for the absorption rate [h-1], 52.6 for Kprest, 0.01 for the blood flow through the pericardial fluid [L/h], and 0.78 for the P-parameter describing the diffusion between the pericardial fluid and epicardium [L/h]. The total cardiac clearance of amitriptyline was calculated as 0.316 L/h. Although the model needs further improvement, the results support its feasibility, and it is a first attempt to provide an active drug concentration in various locations within heart tissue using a PBPK approach.

Format: SBML (L2V4)

Annotations: isDescribedBy (1 statement); PubMed 28051093; hasTaxon (1 statement); Taxonomy Homo sapiens; hasProperty (2 statements); Mathematical Modelling Ontology Physiologically based pharmacokinetic model; Brenda Tissue Ontology 0000562

This describes Tylutki2017-four-compartment PBPK heart model accounting for cardiac metabolism (BioModels MODEL2003190003).